MYRIP (myosin VIIA and Rab interacting protein)
Signalling relations curated in SPIKE. Organism: Homo sapiens.

- Upstream: MIR96 inhibits (-) MYRIP. Luciferase activity assay [Mencia 2009, PMID 19363479]
- Interacts with: PIK3R1 [PMID 17474147]; GRB2 [PMID 17474147]; NCK1 [PMID 17474147]